Reaction: UDPglucose + 4-Coumarate <-> UDP + p-Coumaroyl-D-glucose (SABIO-RK)
MetaNetX Reaction: MNXR172324

Arabidopsis thaliana: hydroxycinnamate 4-beta-glucosyltransferase (EC 2.4.1.126).
  4-Coumarate + UDPglucose => UDP + p-Coumaroyl-D-glucose; rate law Michaelis-Menten; recombinant; pH 6, 20 °C; concentration(unknown compound) 0.001 mg/ml, Km(4-Coumarate) 0.0004 M, concentration(UDPglucose) 0.01 M, concentration(4-Coumarate) 0 to 0.001 M, Vmax 1.307e-05 katal g^-1
  4-Coumarate + UDPglucose => p-Coumaroyl-D-glucose + UDP; rate law Michaelis-Menten; recombinant; pH 6, 20 °C; concentration(4-Coumarate) 0 to 0.001 M, Km(4-Coumarate) 0.00018 M, concentration(unknown compound) 0.001 mg/ml, concentration(UDPglucose) 0.01 M, Vmax 7.7e-06 katal g^-1
Also curated for: Arabidopsis thaliana EC 2.4.1.126 hydroxycinnamate 4-beta-glucosyltransferase (PMID 11042211).